Possible Homo sapiens genes, matched automatically to the figure's text: STK11, AXIN1, AXIN2, ATP8A2, DNAH8, PRKAA1, PRKAA2, PRKAB1, PRKAB2, PRKAG1, PRKAG2, PRKAG3, APRT, MFAP1, GCG, GLP1R, EHMT1, ZGLP1, G6PC1, G6PC2, G6PC3, ADCY1, ADCY2, ADCY3, ADCY4, ADCY5, ADCY6, ADCY7, ADCY8, ADCY9, ADCY10, FBP1, PCK2, GPD2

Caption: Proposed mechanism of action for metformin. Left: A low dose of metformin interferes with the vacuolar H+-ATPase in the lysosomal proton pump (v-ATPase). The interaction between metformin and PEN2 (presenilin enhancer protein 2) forms a complex involving ATP6AP1. The AMPK-dependent model of metformin-induced inhibition of gluconeogenesis is based on the activation of the LKB1–AMPK signaling pathway. Middle: Metformin causes a slight inhibition of mitochondrial respiratory chain complex I in the liver, which results in a moderate reduction in ATP production and an increase in AMP (inhibiting Fructose-1,6-Bisphosphatase Deficiency FBP1 and adenylate cyclase AC) levels in the cells. AMP-activated protein kinase (AMPK) is activated by the metformin-induced rise in the AMP-to-ATP ratio and increases GLP1 and inactivates/inhibits G6Pase(glucose-6-phosphatase), PEPCK (phosphoenolpyruvate carboxykinase), and HMG-CoA (3-hydroxy-3-methylglutaryl coenzyme A). The inhibition of complex I by metformin is also accompanied by an increased ratio of lactate/pyruvate, and reduced glucose synthesis. Right: Mitochondrial glycerol-3-phosphate dehydrogenase (mGPDH)-dependent. Because metformin directly inhibits mGPDH, there is a decrease in lactate gluconeogenesis, a reduction in the activity of the glycerol–phosphate shuttle (which moves NADH from the cytosol to the mitochondria), and a rise in the cytosolic redox state (NADH:NAD+). “↑” increase, “↓” decrease. Parts of the figure were drawn by using pictures from Servier Medical Art. Servier Medical Art by Servier is licensed under a Creative Commons Attribution 3.0 Unported License (https://creativecommons.org/licenses/by/3.0/)
Paper: Metformin: The Winding Path from Understanding Its Molecular Mechanisms to Proving Therapeutic Benefits in Neurodegenerative Disorders. Laura Mihaela Isop, et al. Pharmaceuticals (Basel). 2023 Dec;16(12). PMC10748332, F2
Pathway figure: Action for metformin
